Tpo (MGI:MGI:98813)
GO-CAM causal activity model. Organism: Mus musculus.

Other statements:
- Tpo (located in mitochondrion (part of brain)) [PMID 14651853]
- Tpo (located in mitochondrion (part of liver)) [PMID 14651853]
- Tpo (located in mitochondrion (part of metanephros)) [PMID 14651853]